Left side:
- soppiline B: CHEBI:167549; formula C24H34O2, charge 0; SMILES C/C=C(\C)CCCCCCC/C=C\C=C\C=C/Cc1cc(O)cc(O)c1
- 3 x reduced [NADPH--hemoprotein reductase]: GENERIC:11964; reactive part FMNH2 (CHEBI:57618)
- 3 x O2 [dioxygen]: CHEBI:15379; formula O2, charge 0; SMILES O=O
Right side:
- soppiline C [soppiline C(1−)]: CHEBI:167551; formula C24H31O4, charge -1; SMILES C/C=C(/CCCCCCC/C=C\C=C\C=C/Cc1cc(O)cc(O)c1)C(=O)[O-]
- 3 x oxidized [NADPH--hemoprotein reductase]: GENERIC:11965; reactive part FMN (CHEBI:58210)
- 4 x H2O [water]: CHEBI:15377; formula H2O, charge 0; SMILES O
- 4 x H(+) [hydron]: CHEBI:15378; formula H, charge 1; SMILES [H+]
Reaction SMILES (left to right): C/C=C(\C)CCCCCCC/C=C\C=C\C=C/CC1=CC(O)=CC(O)=C1.CC1=C(C)C=C2C(=C1)NC1=C(NC(=O)NC1=O)N2C[C@H](O)[C@H](O)[C@H](O)COP(=O)([O-])[O-].CC1=C(C)C=C2C(=C1)NC1=C(NC(=O)NC1=O)N2C[C@H](O)[C@H](O)[C@H](O)COP(=O)([O-])[O-].CC1=C(C)C=C2C(=C1)NC1=C(NC(=O)NC1=O)N2C[C@H](O)[C@H](O)[C@H](O)COP(=O)([O-])[O-].O=O.O=O.O=O>>C/C=C(/CCCCCCC/C=C\C=C\C=C/CC1=CC(O)=CC(O)=C1)C(=O)[O-].CC1=C(C)C=C2C(=C1)/N=C1/C(=O)[N-]C(=O)N=C1N2C[C@H](O)[C@H](O)[C@H](O)COP(=O)([O-])[O-].CC1=C(C)C=C2C(=C1)/N=C1/C(=O)[N-]C(=O)N=C1N2C[C@H](O)[C@H](O)[C@H](O)COP(=O)([O-])[O-].CC1=C(C)C=C2C(=C1)/N=C1/C(=O)[N-]C(=O)N=C1N2C[C@H](O)[C@H](O)[C@H](O)COP(=O)([O-])[O-].[H]O[H].[H]O[H].[H]O[H].[H]O[H].[H+].[H+].[H+].[H+]
Status: approved, chemically balanced.

Enzymes curated in Swiss-Prot (1 proteins, 1 organisms):
- Penicillium soppii: pspC, Cytochrome P450 monooxygenase pspC (P0DUK3; physiological direction left-to-right; experimental; PMID:31086874)

Literature: PMID:31086874

These participants make up RHEA:66944: soppiline B + 3 reduced [NADPH--hemoprotein reductase] + 3 O2 = soppiline C + 3 oxidized [NADPH--hemoprotein reductase] + 4 H2O + 4 H(+)
